Organism: Mus musculus
Source: TRRUST v2
Content: regulatory links found by sentence-based text mining and checked by hand

Repressed targets (3):
- Otx2 (orthodenticle homeobox 2): PMID 12055180
- Crx (cone-rod homeobox): PMID 12055180
- Otx1 (orthodenticle homeobox 1): PMID 12055180

Transcription factor: Dmbx1 (diencephalon/mesencephalon homeobox 1)
